EC 2.6.1.100: L-glutamine:2-deoxy-scyllo-inosose aminotransferase (BRENDA)
Reaction: L-glutamine + 2-deoxy-scyllo-inosose = 2-Oxoglutaramate + 2-deoxy-scyllo-inosamine
Class: Transferases > Transferring nitrogenous groups > Transaminases
Synonyms: 2-deoxy-scyllo-inosose aminotransferase, btrR, BtrS, kanB, L-glutamine:DOI aminotransferase, neo-6, Neo6, neoB, tbmB
BRENDA pathways: kanamycin biosynthesis
KEGG pathways: Biosynthesis of secondary metabolites
MetaCyc pathways: hygromycin B biosynthesis; kanamycin biosynthesis; paromamine biosynthesis I; paromamine biosynthesis II

Tamegai, H.; Eguchi, T.; Kakinuma, K. First identification of Streptomyces genes involved in the biosynthesis of 2-deoxystreptamine-containing aminoglycoside antibiotics: genetic and evolutionary analysis of L-glutamine:2-deoxy-scyllo-inose aminotransferase genes (2002), J. Antibiot., 55, 1016-1018.
Organisms: no activity in Streptomyces lividans, Streptoalloteichus hindustanus, Streptomyces fradiae, Streptomyces fradiae IFO12773, Streptomyces fradiae IFO13147, Streptomyces kanamyceticus, Streptomyces kanamyceticus JCM 4433, Streptomyces ribosidificus, Streptomyces ribosidificus JCM 4923
Protein: strain TK24 [no activity in Streptomyces lividans]; alloG (Q6F6I1) (gene btrS or alloG) [Streptoalloteichus hindustanus]; neoB (Q53U20) (gene btrS, neoB, nemB, neo6, neoS, or nmcS) [Streptomyces fradiae, Streptomyces fradiae IFO12773, Streptomyces fradiae IFO13147]; kanB (Q6L739) (gene btrS) [Streptomyces kanamyceticus, Streptomyces kanamyceticus JCM 4433]; rbmB (Q4R0W2) (gene btrS, rbmB, rbcS, or ribS; gene btrS) [Streptomyces ribosidificus, Streptomyces ribosidificus JCM 4923]
Natural substrates and products: L-glutamine + 2-deoxy-scyllo-inosose -> 2-oxoglutaramate + 2-deoxy-scyllo-inosamine [Streptomyces fradiae, Streptoalloteichus hindustanus, Streptomyces ribosidificus, Streptomyces kanamyceticus, Streptomyces ribosidificus JCM 4923, Streptomyces kanamyceticus JCM 4433, Streptomyces fradiae IFO13147, Streptomyces fradiae IFO12773]
Function: metabolism (the enzyme is involved in the biosynthesis of kanamycin) [Streptomyces kanamyceticus]; metabolism (the enzyme is involved in the biosynthesis of neomycin) [Streptomyces fradiae]; metabolism (the enzyme is involved in the biosynthesis of ribostamycin) [Streptomyces ribosidificus]
Cloning: gene btrS, DNA and amino acid sequence determination and analysis, sequence comparison and phylogenetic analysis, expression in Escherichia coli strain JM109 [Streptomyces fradiae, Streptoalloteichus hindustanus, Streptomyces ribosidificus, Streptomyces kanamyceticus]
Names used: BtrS [Streptomyces fradiae, Streptoalloteichus hindustanus, Streptomyces ribosidificus, Streptomyces kanamyceticus]; L-glutamine:DOI aminotransferase [Streptomyces fradiae, Streptoalloteichus hindustanus, Streptomyces ribosidificus, Streptomyces kanamyceticus]

Huang, F.; Haydock, S.F.; Mironenko, T.; Spiteller, D.; Li, Y.; Spencer, J.B. The neomycin biosynthetic gene cluster of Streptomyces fradiae NCIMB 8233: characterization of an aminotransferase involved in the formation of 2-deoxystreptamine (2005), Org. Biomol. Chem., 3, 1410-1418.
Organisms: Streptomyces fradiae, Streptomyces fradiae NCIMB 8233
Protein: gene tbmBr [Streptomyces fradiae, Streptomyces fradiae NCIMB 8233]
Natural substrates and products: L-glutamine + 2-deoxy-scyllo-inosose -> 2-oxoglutaramate + 2-deoxy-scyllo-inosamine [Streptomyces fradiae, Streptomyces fradiae NCIMB 8233]; purified Neo-6 also catalyses the amino transfer from L-glutamine to 3-amino-2,3-dideoxy-scyllo-inosose to produce 2-deoxystrepamine, EC 2.6.1.101 [Streptomyces fradiae, Streptomyces fradiae NCIMB 8233]
Cofactors: pyridoxal 5'-phosphate (the BtrR-bound pyridoxal 5'-phosphate is the essential cofactor for the amino-transfer activity) [Streptomyces fradiae]
Function: metabolism (Neo-6 is the enzyme catalysing the transamination of 2-deoxy-scyllo-inosose, DOI, using L-glutamine as an amino donor to produce 2-deoxyscyllo-inosamine as required for 2-deoxystreptamine biosynthesis. Neo-6 also catalyses the amino transfer from L-glutamine to 3-amino-2,3-dideoxy-scyllo-inosose to produce 2-deoxystrepamine, EC 2.6.1.101, the aglycon in neomycins, overview) [Streptomyces fradiae]; gene neo6 of the neo gene cluster and btrR from the btr gene cluster are equivalent, genetic organization, overview [Streptomyces fradiae]; physiological function (the enzyme produces 2-deoxystreptamine (DOS), EC 2.6.1.101, which is the aglycone in neomycins, overview. Neo-6 is also the enzyme catalysing the transamination of 2-deoxy-scyllo-inosose, DOI, using L-glutamine as an amino donor to produce 2-deoxyscyllo-inosamine as required for 2-deoxystreptamine biosynthesis) [Streptomyces fradiae]
pH optimum: 7.5 (assay at) [Streptomyces fradiae]
Temperature optimum: 37 °C (assay at) [Streptomyces fradiae]
Names used: btrR [Streptomyces fradiae]; BtrS [Streptomyces fradiae]; kanB [Streptomyces fradiae]; neo-6 [Streptomyces fradiae]; neoB [Streptomyces fradiae]

Kharel, M.K.; Subba, B.; Lee, H.C.; Liou, K.; Sohng, J.K. Characterization of L-glutamine:2-deoxy-scyllo-inosose aminotransferase (tbmB) from Streptomyces tenebrarius (2005), Bioorg. Med. Chem. Lett., 15, 89-92.
Organisms: Streptoalloteichus tenebrarius
Protein: tbmB (Q2MF17) (gene tbmB; gene tbmB)
Natural substrates and products: L-glutamine + 2-deoxy-scyllo-inosose -> 2-oxoglutaramate + 2-deoxy-scyllo-inosamine
Substrates and products: coupled assays of TbmB with BtrC and myo-inositol dehydrogenase are performed
Cofactors: pyridoxal 5'-phosphate
Function: metabolism (the enzyme is involved in tobramycin biosynthesis catalyzing the second step of the 2-deoxystreptamine biosynthetic pathway, 2-deoxystreptamine is a subunit of tobramycin, overview)
pH optimum: 7.5 (assay at)
Temperature optimum: 37 °C (assay at)
Cloning: gene tbmB, expression in Escherichia coli strain BL21(DE3)
Names used: 2-deoxy-scyllo-inosose aminotransferase; tbmB

Kudo, F.; Yamamoto, Y.; Yokoyama, K.; Eguchi, T.; Kakinuma, K. Biosynthesis of 2-deoxystreptamine by three crucial enzymes in Streptomyces fradiae NBRC 12773 (2005), J. Antibiot., 58, 766-774.
Organisms: Streptomyces fradiae, Streptomyces fradiae NBRC 12773
Protein: neoB (Q53U20) (gene neoB, encoded in the neomycin biosynthetic gene cluster) [Streptomyces fradiae, Streptomyces fradiae NBRC 12773]
Natural substrates and products: L-glutamine + 2-deoxy-scyllo-inosose -> 2-oxoglutaramate + 2-deoxy-scyllo-inosamine [Streptomyces fradiae, Streptomyces fradiae NBRC 12773]
Substrates and products: NeoB also shows L-glutamine:3-amino-2,3-dideoxy-scyllo-inosose aminotransferase activity resulting in formation of 2-deoxy-streptamine, EC 2.6.1.101 [Streptomyces fradiae, Streptomyces fradiae NBRC 12773]
Cofactors: pyridoxal 5'-phosphate [Streptomyces fradiae]
Function: metabolism (the enzyme is involved in the biosynthesis of 2-deoxystreptamine (DOS)-containing aminoglycoside neomycin. NeoB also shows L-glutamine:3-amino-2,3-dideoxy-scyllo-inosose aminotransferase activity resulting in formation of 2-deoxy-streptamine, EC 2.6.1.101) [Streptomyces fradiae]; the equivalent of gene neoB, from neo gene cluster, in the btr gene cluster is gene btrS [Streptomyces fradiae]
Cloning: gene neoB, DNA and amino acid sequence determination and analysis, functional expression in Escherichia coli [Streptomyces fradiae]
Names used: Neo6 [Streptomyces fradiae]; neoB [Streptomyces fradiae]

Jnawali, H.N.; Subba, B.; Liou, K.; Sohng, J.K. Functional characterization of kanB by complementing in engineered Streptomyces fradiae Deltaneo6 tsr. (2009), Biotechnol. Lett., 31, 869-875.
Organisms: Streptomyces, Streptomyces kanamyceticus, Streptomyces kanamyceticus ATCC 12853
Protein: gene neo6 [Streptomyces]; gene kanB [Streptomyces kanamyceticus, Streptomyces kanamyceticus ATCC 12853]
Function: malfunction (disruption mutant strain HN4 is completey devoid of neomycin production) [Streptomyces]; physiological function (kanB functions as 2-deoxy-scyllo-inosose aminotransferase that has dual functions in the formation of 2-deoxy-scyllo-inosose) [Streptomyces kanamyceticus]; physiological function (neo6 functions as 2-deoxy-scyllo-inosose aminotransferase that has dual functions in the formation of 2-deoxy-scyllo-inosose) [Streptomyces]
Cloning: expression of analogous gene kanB from Streptomyces kanamyceticus, ATCC 12853, in Streptomyces fradiae strain HN4, that has a disruption in gene neo6, results in functional complementation of the 2-deoxystreptamine biosynthesis in stran HN4 [Streptomyces]; gene kanB, expression in and functional complementation of Streptomyces fradiae strain HN4, that has a disruption in gene neo6, an analogue to gene kanB [Streptomyces kanamyceticus]
Names used: kanB [Streptomyces kanamyceticus]

Huang, F.; Li, Y.; Yu, J.; Spencer, J.B. Biosynthesis of aminoglycoside antibiotics: cloning, expression and characterisation of an aminotransferase involved in the pathway to 2-deoxystreptamine (2002), Chem. Commun. (Camb. ), 2002, 2860-2861.
Organisms: Niallia circulans, Niallia circulans NRRL B3312
Protein: btrR (Q8G8Y2) (gene btrR encoded in the butirosin cluster) [Niallia circulans, Niallia circulans NRRL B3312]
Natural substrates and products: L-glutamine + 2-deoxy-scyllo-inosose -> 2-oxoglutaramate + 2-deoxy-scyllo-inosamine [Niallia circulans, Niallia circulans NRRL B3312]
Cofactors: pyridoxal 5'-phosphate [Niallia circulans]
Function: metabolism (the enzyme catalyses the transamination of 2-deoxy-scyllo-inosose to give 2-deoxy-scyllo-inosamine, an intermediate in the biosynthesis of 2-deoxystreptamine, biosynthetic pathway of 2-deoxystreptamine, overview) [Niallia circulans]; physiological function (BtrR catalyzes the synthesis of 2-deoxystreptamine, which is the common aglycone of a class of aminoglycoside antibiotics, of which many are clinically important aminoglycosides like kanamycin, neomycin, gentamicin and butirosin) [Niallia circulans]
Subunits: homodimer (2 * 50000, recombinant His-tagged enzyme, SDS-PAGE, 2 * 50714, mass spectrometry, 2 * 50703, sequence calculation) [Niallia circulans]
Molecular weight: 50000 Da (2 * 50000, recombinant His-tagged enzyme, SDS-PAGE, 2 * 50714, mass spectrometry, 2 * 50703, sequence calculation) [Niallia circulans]; 50703 Da (2 * 50000, recombinant His-tagged enzyme, SDS-PAGE, 2 * 50714, mass spectrometry, 2 * 50703, sequence calculation) [Niallia circulans]; 50714 Da (2 * 50000, recombinant His-tagged enzyme, SDS-PAGE, 2 * 50714, mass spectrometry, 2 * 50703, sequence calculation) [Niallia circulans]; 97000 Da (recombinant His-tagged enzyme, gel filtration) [Niallia circulans]
pH optimum: 7.5 (assay at) [Niallia circulans]
Temperature optimum: 37 °C (assay at) [Niallia circulans]
Cloning: gene btrR, recombinant expression of His-tagged BtrR in Escherichia coli strain BL 21 (DE3) [Niallia circulans]
Purification: recombinant His-tagged BtrR from Escherichia coli strain BL 21 (DE3) by cobalt affinity chromatography, gel filtration, and anion exchange chromatography [Niallia circulans]
Names used: btrR [Niallia circulans]

Popovic, B.; Tang, X.; Chirgadze, D.Y.; Huang, F.; Blundell, T.L.; Spencer, J.B. Crystal structures of the PLP- and PMP-bound forms of BtrR, a dual functional aminotransferase involved in butirosin biosynthesis (2006), Proteins, 65, 220-230.
Organisms: Niallia circulans
Protein: btrR (Q8G8Y2) (gene btrR)
Natural substrates and products: L-glutamine + 2-deoxy-scyllo-inosose <=> 2-oxoglutaramate + 2-deoxy-scyllo-inosamine
Substrates and products: BtrR accepts four different carbocyclic substrates, 2-deoxy-scyllo-inosose, 2-deoxy-scyllo-inosamine, a ino-dideoxyscyllo-inosose, and 2-deoxysteptamine, requiring the binding site in the enzyme to have some flexibility. NeoB also shows L-glutamine:3-amino-2,3-dideoxy-scyllo-inosose aminotransferase activity resulting in formation of 2-deoxy-streptamine, EC 2.6.1.101. The existence of the closed conformation contributes to reaction type specificity within the aspartate aminotransferase family
Cofactors: pyridoxal 5'-phosphate (dependent on, binding structure and structural changes upon pyridoxal 5'-phosphate to pyridoxamine 5'-phosphate conversion, overview)
Inhibitors (-): no inhibition by gabaculine, i.e. 3-amino-2,3-dihydrobenzoic acid, and (amino-oxy) acetic acid
Function: evolution (BtrR has a fold characteristic of the aspartate aminotransferase family and is a member of the class of aminotransferases that function primarily in the biosynthesis of secondary metabolites, SMAT, i.e. the secondary metabolite aminotransferases subfamily); metabolism (the aminotransferase BtrR is involved in the biosynthesis of butirosin); active site structure of BtrR, homodimer with two active sites per dimer, BtrR with bound pyridoxamine 5'-phosphate lacks the covalent bond to Lys192. The active site of the BtrR protomer is located in a cleft between an alpha-helical N-terminus, a central alphabetaalpha-sandwich domain and an alphabeta-C-terminal domain; physiological function (the aminotransferase BtrR is involved in the biosynthesis of butirosin, a 2-deoxystreptamine-containing aminoglycoside antibiotic produced by Bacillus circulans, catalyzing the pyridoxal 5'-phosphate-dependent transamination reaction both of 2-deoxy-scylloinosose to 2-deoxy-scyllo-inosamine and of amino-dideoxy-scyllo-inosose to 2-deoxystreptamine, cf. EC 2.6.1.101)
Subunits: homodimer (the active site of the BtrR protomer is located in a cleft between an alpha-helical N-terminus, a central alphabetaalpha-sandwich domain and an alphabeta-C-terminal domain, three-dimensional structure, overview)
Crystal structure: purified recombinant enzyme compplexed with pyridoxamine 5'-phosphate or pyridoxal 5'-phosphate, 7-14 days, X-ray diffraction structure determination and analysis at 1.7 A and 2.1 A resolution, respectively
Cloning: gene btrR, expression in Escherichia coli strain BL21 (DE3) as His-tagged enzyme
Purification: recombinant His-tagged BtrR from Escherichia coli strain BL21 (DE3) by nickel affinity chromatography and gel filtration
Names used: btrR